AphA regulon
Vibrio parahaemolyticus RIMD 2210633, CollecTF

Regulator gene: Q87L53

Repressed targets (2):
- VP_RS13560 (VP2762), PadR family transcriptional regulator: site GTATTCCACTTCATGCTTAT at NC_004603.1:2929671-2929690, Beta-gal reporter assay, DNAse footprinting, EMSA, Primer Extension assay [PMID:22984476 ], PMID 22984476
- opaR (VP2516), transcriptional regulator OpaR: site ATATGCACCATTACACTCAT at NC_004603.1:2653117-2653136, Beta-gal reporter assay, DNAse footprinting, EMSA, Primer Extension assay [PMID:22984476 ], PMID 22984476
